Reaction: Gama-tocopheroxyl radical (MNXM164787) = Gamma-Tocopherol (MNXM733036)
Not balanced or not checked.
Compounds:
- Gama-tocopheroxyl radical (MNXM164787; biggM:CE7047), C28H47O2, charge 0, SMILES CC1=C(C)C(=O)C=C2CCC(C)(CCC[C@@H](C)CCC[C@@H](C)CCCC(C)C)O[C]21
- Gamma-Tocopherol (MNXM733036; biggM:gtocophe)

The same reaction in each source database:
- BiGG: Gamma-Tocopherol = H+ + Gama-tocopheroxyl radical

Names: HMR 6456

Source identifiers: BiGG HMR_6456
MetaNetX MNXR158828
